protein N-terminal amidase
KEGG ortholog K14663
Symbol: NTA1
EC: 3.5.1.-

[Functional classification]
- KEGG Orthology (KO) > Not Included in Pathway or Brite > Unclassified: metabolism > Enzymes with EC numbers

[Genes in model organisms]
- Saccharomyces cerevisiae (budding yeast): NTA1
- Schizosaccharomyces pombe (fission yeast): nta1

[Cross-references]
- COG: COG0388
- GO: 0008418

[References]
- Baker RT and Varshavsky A. Yeast N-terminal amidase. A new enzyme and component of the N-end rule pathway. J Biol Chem 270:12065-74 (1995) PMID:7744855
